A compound

[Properties]
Formula: C14H18N4O3
Exact mass: 290.1379
Mol weight: 290.32

[Classification]
Endocrine disrupting compounds > Pesticides and herbicides > Carbamate pesticides
Pesticides > Pesticides > Fungicides > Carbamate fungicides

This compound is Benomyl.
KEGG compound C10896
Also called: Benlate

[Cross-references]
CAS: 17804-35-2
PubChem: 13079
ChEBI: 3015
NIKKAJI: J1.865A
